methyl 8-{[alpha-L-fucosyl-(1->2)-beta-D-galactosyl-(1->3)-N-acetyl-beta-D-glucosaminyl]oxy}nonanoate + GDP-beta-L-fucose = methyl 8-{[alpha-L-fucosyl-(1->2)-beta-D-galactosyl-(1->3)-[alpha-L-fucosyl-(1->4)]-N-acetyl-beta-D-glucosaminyl]oxy}nonanoate + GDP + H(+)
Rhea reaction RHEA:62852

Left side:
- methyl 8-{[alpha-L-fucosyl-(1->2)-beta-D-galactosyl-(1->3)-N-acetyl-beta-D-glucosaminyl]oxy}nonanoate [methyl 8-{[α-L-fucosyl-(1→2)-β-D-galactosyl-(1→3)-N-acetyl-β-D-glucosaminyl]oxy}nonanoate]: CHEBI:145978; formula C30H53NO17, charge 0; SMILES COC(=O)CCCCCCCCO[C@@H]1O[C@H](CO)[C@@H](O)[C@H](O[C@@H]2O[C@H](CO)[C@H](O)[C@H](O)[C@H]2O[C@@H]2O[C@@H](C)[C@@H](O)[C@@H](O)[C@@H]2O)[C@H]1NC(C)=O
- GDP-beta-L-fucose [GDP-β-L-fucose(2−)]: CHEBI:57273; formula C16H23N5O15P2, charge -2; SMILES C[C@@H]1O[C@H](OP(=O)([O-])OP(=O)([O-])OC[C@H]2O[C@@H](n3cnc4c(=O)[nH]c(N)nc43)[C@H](O)[C@@H]2O)[C@@H](O)[C@H](O)[C@@H]1O
Right side:
- methyl 8-{[alpha-L-fucosyl-(1->2)-beta-D-galactosyl-(1->3)-[alpha-L-fucosyl-(1->4)]-N-acetyl-beta-D-glucosaminyl]oxy}nonanoate [methyl 8-{[α-L-fucosyl-(1→2)-β-D-galactosyl-(1→3)-[α-L-fucosyl-(1→4)]-N-acetyl-β-D-glucosaminyl]oxy}nonanoate]: CHEBI:145980; formula C36H63NO21, charge 0; SMILES COC(=O)CCCCCCCCO[C@@H]1O[C@H](CO)[C@@H](O[C@@H]2O[C@@H](C)[C@@H](O)[C@@H](O)[C@@H]2O)[C@H](O[C@@H]2O[C@H](CO)[C@H](O)[C@H](O)[C@H]2O[C@@H]2O[C@@H](C)[C@@H](O)[C@@H](O)[C@@H]2O)[C@H]1NC(C)=O
- GDP [GDP(3−)]: CHEBI:58189; formula C10H12N5O11P2, charge -3; SMILES Nc1nc2c(ncn2[C@@H]2O[C@H](COP(=O)([O-])OP(=O)([O-])[O-])[C@@H](O)[C@H]2O)c(=O)[nH]1
- H(+) [hydron]: CHEBI:15378; formula H, charge 1; SMILES [H+]
Reaction SMILES (left to right): COC(=O)CCCCCCCCO[C@@H]1O[C@H](CO)[C@@H](O)[C@H](O[C@@H]2O[C@H](CO)[C@H](O)[C@H](O)[C@H]2O[C@@H]2O[C@@H](C)[C@@H](O)[C@@H](O)[C@@H]2O)[C@H]1NC(C)=O.C[C@@H]1O[C@H](OP(=O)([O-])OP(=O)([O-])OC[C@H]2O[C@@H](N3/C=N\C4=C3N=C(N)NC4=O)[C@H](O)[C@@H]2O)[C@@H](O)[C@H](O)[C@@H]1O>>COC(=O)CCCCCCCCO[C@@H]1O[C@H](CO)[C@@H](O[C@@H]2O[C@@H](C)[C@@H](O)[C@@H](O)[C@@H]2O)[C@H](O[C@@H]2O[C@H](CO)[C@H](O)[C@H](O)[C@H]2O[C@@H]2O[C@@H](C)[C@@H](O)[C@@H](O)[C@@H]2O)[C@H]1NC(C)=O.NC1=NC2=C(N=CN2[C@@H]2O[C@H](COP(=O)([O-])OP(=O)([O-])[O-])[C@@H](O)[C@H]2O)C(=O)N1.[H+]
Status: approved, chemically balanced.

Literature: PMID:7721776
